Organism: Bipolaris maydis C4
Core enzymes: none

Genes, in cluster order
- OXI1 (ADB23430.1; 258 aa, +): short-chain dehydrogenase/reductase OXI1
- TOX9 (ADB23431.1; 278 aa, +): alpha/beta hydrolase TOX9

References: PMID 20192833, doi:10.1094/MPMI-23-4-0458

The cluster makes T-toxin (FunBGCs FBGC00315).